One subsystem of iECH74115_1262, a genome-scale metabolic model of Escherichia coli O157:H7 str. EC4115: 22 reactions and 23 genes.

1. Alanyl-tRNA synthetase, EC 6.1.1.7
   L-Alanine + ATP + TRNA(Ala) → L-Alanyl-tRNA(Ala) + AMP + Diphosphate  (cytosol)
   Genes: alaS [ECH74115_3944]

2. Arginyl-tRNA synthetase, EC 6.1.1.19
   L-Arginine + ATP + TRNA(Arg) → AMP + L-Arginyl-tRNA(Arg) + Diphosphate  (cytosol)
   Genes: argS [ECH74115_2613]

3. Asparaginyl-tRNA synthetase, EC 6.1.1.22
   L-Asparagine + ATP + TRNA Asn → AMP + L-Asparaginyl-tRNA(Asn) + Diphosphate  (cytosol)
   Genes: asnS [ECH74115_1091]

4. Aspartyl-tRNA synthetase, EC 6.1.1.12, 6.1.1.23
   L-Aspartate + ATP + TRNA(Asp) → AMP + L-Aspartyl-tRNA(Asp) + Diphosphate  (cytosol)
   Genes: aspS [ECH74115_2602]

5. Cysteinyl-tRNA synthetase, EC 6.1.1.16, 6.1.1.15
   ATP + L-Cysteine + TRNA(Cys) → AMP + L-Cysteinyl-tRNA(Cys) + Diphosphate  (cytosol)
   Genes: cysS [ECH74115_0627]

6. Glutaminyl-tRNA synthetase, EC 6.1.1.18
   ATP + L-Glutamine + TRNA(Gln) → AMP + L-Glutaminyl-tRNA(Gln) + Diphosphate  (cytosol)
   Genes: glnS [ECH74115_0773]

7. Glycyl-tRNA synthetase, EC 6.1.1.14
   ATP + Glycine + TRNA(Gly) → AMP + Glycyl-tRNA(Gly) + Diphosphate  (cytosol)
   Genes: glyS [ECH74115_4934] and glyQ [ECH74115_4935]

8. Histidyl-tRNA synthetase, EC 6.1.1.21
   ATP + L-Histidine + TRNA(His) → AMP + L-Histidyl-tRNA(His) + Diphosphate  (cytosol)
   Genes: hisS [ECH74115_3738]

9. Isoleucyl-tRNA synthetase, EC 6.1.1.5
   ATP + L-Isoleucine + TRNA(Ile) → AMP + L-Isoleucyl-tRNA(Ile) + Diphosphate  (cytosol)
   Genes: ileS [ECH74115_0028]

10. Leucyl-tRNA synthetase, EC 6.1.1.4
   ATP + L-Leucine + TRNA(Leu) → AMP + L-Leucyl-tRNA(Leu) + Diphosphate  (cytosol)
   Genes: leuS [ECH74115_0731]

11. Lysyl-tRNA synthetase, EC 6.1.1.6
   ATP + L-Lysine + TRNA(Lys) → AMP + L-Lysine-tRNA (Lys) + Diphosphate  (cytosol)
   Genes: lysS [ECH74115_4180]

12. Methionyl-tRNA synthetase, EC 6.1.1.10
   ATP + L-Methionine + TRNA(Met) → AMP + L-Methionyl-tRNA (Met) + Diphosphate  (cytosol)
   Genes: metG [ECH74115_3097]

13. Methionyl-tRNA formyltransferase, EC 2.1.2.9
   10-Formyltetrahydrofolate + L-Methionyl-tRNA (Met) → N-Formylmethionyl-tRNA + H+ + 5,6,7,8-Tetrahydrofolate  (cytosol)
   Genes: fmt [ECH74115_4610]

14. Phenylalanyl-tRNA synthetase, EC 6.1.1.20
   ATP + L-Phenylalanine + TRNA(Phe) → AMP + L-Phenylalanyl-tRNA(Phe) + Diphosphate  (cytosol)
   Genes: pheT [ECH74115_2431] and pheS [ECH74115_2432]

15. Prolyl-tRNA synthetase, EC 6.1.1.15
   ATP + L-Proline + TRNA(Pro) → AMP + Diphosphate + L-Prolyl-tRNA(Pro)  (cytosol)
   Genes: proS [ECH74115_0205]

16. Seryl-tRNA synthetase, EC 6.1.1.11
   ATP + L-Serine + TRNA(Ser) → AMP + Diphosphate + L-Seryl-tRNA(Ser)  (cytosol)
   Genes: serS [ECH74115_1055]

17. Seryl-tRNA synthetase (selenocystein), EC 6.1.1.11
   ATP + L-Serine + TRNA(SeCys) → AMP + Diphosphate + L-Seryl-tRNA(Sec)  (cytosol)
   Genes: serS [ECH74115_1055]

18. Selenocysteine synthase, EC 2.9.1.1
   Selenophosphate + L-Seryl-tRNA(Sec) → H+ + Phosphate + L-Selenocysteinyl-tRNA(Sec)  (cytosol)
   Genes: selA [ECH74115_4962]

19. Threonyl-tRNA synthetase, EC 6.1.1.3
   ATP + L-Threonine + TRNA(Thr) → AMP + Diphosphate + L-Threonyl-tRNA(Thr)  (cytosol)
   Genes: thrS [ECH74115_2437]

20. Tryptophanyl-tRNA synthetase, EC 6.1.1.2
   ATP + TRNA(Trp) + L-Tryptophan → AMP + Diphosphate + L-Tryptophanyl-tRNA(Trp)  (cytosol)
   Genes: trpS [ECH74115_4688]

21. Tyrosyl-tRNA synthetase, EC 6.1.1.1
   ATP + TRNA(Tyr) + L-Tyrosine → AMP + Diphosphate + L-Tyrosyl-tRNA(Tyr)  (cytosol)
   Genes: tyrS [ECH74115_2349]

22. Valyl-tRNA synthetase, EC 6.1.1.9
   ATP + TRNA(Val) + L-Valine → AMP + Diphosphate + L-Valyl-tRNA(Val)  (cytosol)
   Genes: valS [ECH74115_5779]

Subsystem: tRNA Charging